CNGB1 (Homo sapiens): relations recorded in Comparative Toxicogenomics Database
This database curates links between chemicals and genes. Its gene-to-gene pairs are inferred by rule, often only because both genes are linked to the same chemical, so the cited papers may not show a direct effect.

CNGB1 is affected by 17beta-estradiol [PMID 20823114]; 2,2',4,4'-Tetrabromodiphenyl ether [PMID 31675489]; 2,4,6-tribromophenol [PMID 31675489]; 2,4-dibromophenyl 2,4,6-tribromophenyl ether [PMID 31675489]; 3,3',5,5'-tetrabromobisphenol A [PMID 31675489]; Aflatoxin B2 alpha [PMID 30157460]; CGP 52608 [PMID 28238834]; Vitamin E [PMID 19244175]; Zinc deficiency [PMID 18356318]; aflatoxin B1 [PMID 27153756]; benzo[a]pyrene [PMID 27901495, 30157460]; bisphenol A [PMID 31601247, 31675489]; bucladesine [PMID 20823114]; calcitriol [PMID 16002434]; copper(II) sulfate [PMID 19549813]; decabromodiphenyl ether [PMID 31675489]; formaldehyde [PMID 27905399]; medroxyprogesterone acetate [PMID 20823114]; sulforaphane [PMID 31838189]; zoledronic acid [PMID 24714768].
CNGB1 is in a complex with RORA.